Molecular Pathways: The Role of Primary Cilia in Cancer Progression and Therapeutics with a Focus on Hedgehog Signaling
Molecular Pathways: The Role of Primary Cilia in Cancer Progression and Therapeutics with a Focus on Hedgehog Signaling. Nadia B. Hassounah, et al. Clin Cancer Res. ;18(9):2429-2435. PMC3738179, Figure 2

A. Cancer-Associated overexpression of Hh ligands or mutations in genes such as Ptch1 or Smo, which lie upstream of cilia, will only result in activation of the Hh pathway by increasing GliA levels if cilia are present. If cilia are present, then inhibitors targeting Hh ligand, Smo, and Gli trafficking (grey boxes) will be effective. Inhibitors that target Gli activity downstream of cilia (white box) will also be effective in reducing the Hh pathway in this context. B. Cancer-associated overexpression of Gli1 (GliA) in the presence of cilia will result in low levels of Hh pathway activation. In this context, cilia make the repressor form of Gli (GliR) counterbalancing GliA to reduce over activation of the Hh pathway. Mutations in REN(KCTD11) can also result in increased GliA activity. As this activation is downstream of cilia only the downstream Gli targeting inhibitors (white box) are predicted to be effective. C. Cancer-associated overexpression of Hh ligands or mutations in genes such as Ptch or Smo, which lie upstream of cilia, will not activate the Hh pathway in the absence of cilia. D. Cancer-associated mutations downstream of cilia such as overexpression of Gli1 (GliA) or mutations in Ren(KCTD11) have been documented in cancers and will turn on the Hh pathway in the absence of cilia due to high GliA and low GliR. Therefore, only downstream Gli targeting inhibitors (white box) are predicted to be effective in this scenario.

Possible Homo sapiens genes, matched automatically to the figure's text: SMO, PTCH1, GLA
